Reaction: butyryl-[acp]:NADP+ trans-2-oxidoreductase
KEGG reaction R04430

Equation:
Butyryl-[acp] + NADP+ <=> But-2-enoyl-[acyl-carrier protein] + NADPH + H+

Compounds:
NADPH (C00005, C21H30N7O17P3)
NADP+ (C00006, C21H29N7O17P3)
H+ (C00080, H)
But-2-enoyl-[acyl-carrier protein] (C04246, C4H5OSR)
Butyryl-[acp] (C05745, C4H7OSR)

Substrate-product pairs:
NADPH / NADP+ (RC00001)
But-2-enoyl-[acyl-carrier protein] / Butyryl-[acp] (RC00076)

Pathways:
Fatty acid biosynthesis (map00061)
Metabolic pathways (map01100)
Fatty acid metabolism (map01212)

Modules:
Fatty acid biosynthesis, elongation (M00083)

Enzymes:
enoyl-[acyl-carrier-protein] reductase (NADPH, Si-specific) (EC 1.3.1.10)
enoyl-[acyl-carrier-protein] reductase (NADPH) (EC 1.3.1.104)
enoyl-[acyl-carrier-protein] reductase (NADPH, Re-specific) (EC 1.3.1.39)
fatty-acid synthase system (EC 2.3.1.85)
fatty-acyl-CoA synthase system (EC 2.3.1.86)
(EC 1.3.1.-)

Orthologs:
enoyl-[acyl-carrier protein] reductase I (fabI, K00208): Arabidopsis MOD1; E. coli fabI
fatty acid synthase, animal type (FASN, K00665): human FASN
fatty acid synthase subunit beta, fungi type (FAS1, K00668): budding yeast FAS1
mitochondrial enoyl-[acyl-carrier protein] reductase / trans-2-enoyl-CoA reductase (MECR, NRBF1, K07512): human MECR; budding yeast ETR1; Arabidopsis AT3G45770
enoyl-[acyl-carrier protein] reductase III (fabL, K10780)
